extended VTC2 cycle

Organisms with evidence: Arabidopsis thaliana col
Source: MetaCyc

Identifier: PWY4FS-13
Pathway class: Sugar Degradation
Linked pathways: β-L-galactose 1-phosphate -> L-ascorbate biosynthesis I (plants, L-galactose pathway)
Expected taxonomic range: Viridiplantae
References: PMID 17877701, 17485667, 17462988, 18824398, 9620799, 12954627, 17950389

Summary:
Ascorbate (vitamin C) is an important antioxidant and an enzyme cofactor. Higher plants and higher animals (but not humans) can synthesize ascorbate. Plants provide the major dietary vitamin C source for humans. The plant ascorbate biosynthesis pathways have only been recently proposed. They differ from what was found in mammals.

About the different routes of ascorbate biosynthesis in plants:

The existence of alternative ascorbate biosynthesis routes in plants and the contribution of each route to ascorbate biosynthesis in vivo have been under debate. Wheeler et al originally proposed a so called linear L-galactose pathway (see L-ascorbate biosynthesis I (L-galactose pathway)) that requires the enzymes PMI (phosphomannose isomerase), PMM (phosphomannomutase) and VTC1 (GDP-D-mannose pyrophosphorylase) among the others [PMID 9620799]. The failure to detect PMI activity in many plants in the past has prompted the search for alternative routes and the subsequent proposal of the L-gulose pathway (see L-ascorbate biosynthesis II (L-gulose pathway)) [PMID 12954627]. However, the recent detection of PMI activity in Arabidopsis, the lower ascorbate contents observed in a PMI silenced line of tobacco, the higher ascorbate contents obtained in a PMI over-expressing line, and the lower ascorbate levels in the Arabidopsis VTC1 mutants all argue in favor of the linear L-galactose pathway (reviewed in [PMID 18824398]).

Another controversy concerns the enzymes VTC2/VTC5 (named for Vitamin C defficiency). Two activities of VTC2 have been reported, GDP-L-galactose phosphorylase and GDP-L-galactose: hexose-1-P guanylyltransferase. One study suggested that the major activity of VTC2 is the guanylyltransferase activity [PMID 17485667], whereas another study suggested that phosphorylase is the major activity of VTC2 [PMID 17462988]. The guanylyltransferase activity is critical for the so called VTC2 cycle and extended VTC2 cycle, both of which lead to the formation of L-galactose-1-P, an intermediate in the L-galactose pathway. Arabidopsis double mutants of VTC2/VTC5 are seedling lethal, which can be rescued by supplementation with L-galactose [PMID 17877701]. It demonstrates that the L-galactose pathway is a critical source of ascorbate, at least in Arabidopsis.

The extended VTC2 cycle includes an additional (unidentified) enzyme in comparison with the VTC2 cycle. The putative GDP-D-mannose 2"-epimerase catalyzes the reversible conversion of GDP-D-glucose to GDP-D-mannose. GDP-D-glucose, that can be formed by VTC2, strongly inhibits GDP-D-mannose 3",5"-epimerase, another enzyme in the VTC2 cycle. Thus, the conversion of the "toxic" GDP-D-glucose by the extended VTC2 cycle makes the extended pathway more favorable than the original VTC2 cycle (reviewed in [PMID 17950389]). In addition, the extended VTC2 cycle can make direct use of D-glucose-1-P which is derived from photosynthesis.

The intermediate GDP-sugars in ascorbate biosynthesis are also substrates for cell wall polysaccharides biosynthesis and protein glycosylation.

Steps:
1. GDP-α-D-mannose => GDP-β-L-galactose (EC 5.1.3.18; RXN-7772)
   enzyme: GDP-D-mannose:GDP-L-galactose epimerase [Oryza sativa], encoded by GME-1 (Os10g0417600); located in cytosol
   enzyme: GDP-D-mannose:GDP-L-galactose epimerase [Arabidopsis thaliana], encoded by GME (At5g28840)
   follows step 3
2. GDP-β-L-galactose + α-D-glucopyranose 1-phosphate => GDP-α-D-glucose + β-L-galactose 1-phosphate (EC 2.7.7.69; RXN4FS-13)
   enzyme: GDP-L-galactose:glucose-1-phosphate guanylyltransferase [Arabidopsis thaliana], encoded by VTC2 (At4g26850)
3. GDP-α-D-glucose => GDP-α-D-mannose (EC 5.1.3.-; RXN4FS-14)
   enzyme: GDP-α-D-glucose 2-epimerase, gene not recorded

Genes (3): GME-1, GME, VTC2
